MNXR186378: reaction in the MetaNetX namespace

Reaction: (8Z,11Z,14Z,17Z)-eicosatetraenoyl-CoA (MNXM1104574) + RH (MNXM730255) = an (8Z,11Z,14Z,17Z)-eicosatetraenoyl-containing glycerolipid (MNXM146021) + CoA (MNXM727276)
Not balanced or not checked.
Compounds:
- (8Z,11Z,14Z,17Z)-eicosatetraenoyl-CoA (MNXM1104574; chebi:74265), C41H62N7O17P3S, charge -4, SMILES CC/C=C\C/C=C\C/C=C\C/C=C\CCCCCCC(=O)SCCNC(=O)CCNC(=O)[C@H](O)C(C)(C)COP(=O)([O-])OP(=O)([O-])OC[C@H]1O[C@@H](N2C=NC3=C2N=CN=C3N)[C@H](O)[C@@H]1OP(=O)([O-])[O-]
- RH (MNXM730255; seedM:cpd11855), *, charge 0, SMILES [*]
- an (8Z,11Z,14Z,17Z)-eicosatetraenoyl-containing glycerolipid (MNXM146021; chebi:90082), C20H31O*, charge 0, SMILES [*]C(=O)CCCCCC/C=C\C/C=C\C/C=C\C/C=C\CC
- CoA (MNXM727276; chebi:57287), C21H32N7O16P3S, charge -4, SMILES CC(C)(COP(=O)([O-])OP(=O)([O-])OC[C@H]1O[C@@H](N2C=NC3=C2N=CN=C3N)[C@H](O)[C@@H]1OP(=O)([O-])[O-])[C@@H](O)C(=O)NCCC(=O)NCCS

The same reaction in each source database:
- ModelSEED rxn45584: RH + (8Z,11Z,14Z,17Z)-Icosatetraenoyl-CoA = CoA + CPD-17281
